# PsrA regulon

Organism: Marinobacter sp. ELB17
Source: RegPrecise 3
Regulator type: Transcription factor
Regulation mode: repressor
Size: 10 genes in 7 operons
Method: comparative genomics reconstruction; positions are relative to the first gene's start codon

Regulated operons:
Operon scp
  Site: ATTAAAACAATCGTTTGAAC at -108 (score 5.8)
  scp (MELB17_13866): Sterol-binding domain protein
Operon MELB17_18674
  Site: ATTAAAACAGTCGTATGAAT at -66 (score 5.6)
  MELB17_18674: Acyl-CoA dehydrogenase (EC 1.3.99.3)
Operon etfB-etfA-MELB17_13672
  Site: AAACAAACGTTTGTTTTAAT at -202 (score 5.4)
  etfB (MELB17_13682): Electron transfer flavoprotein, beta subunit
  etfA (MELB17_13677): Electron transfer flavoprotein, alpha subunit
  MELB17_13672: putative saccharopine dehydrogenase
Operon acdH1
  Site: TTTCAAACAATCGTTTAAAA at -114 (score 6.1)
  acdH1 (MELB17_07014): Acyl-CoA dehydrogenase (EC 1.3.99.3)
Operon fadB-fadA
  Site: ATTCAAACGGCTGTATGAAT at -149 (score 5.7)
  fadB (MELB17_11445): Enoyl-CoA hydratase (EC 4.2.1.17) / Delta(3)-cis-delta(2)-trans-enoyl-CoA isomerase (EC 5.3.3.8) / 3-hydroxyacyl-CoA dehydrogenase (EC 1.1.1.35) / 3-hydroxybutyryl-CoA epimerase (EC 5.1.2.3)
  fadA (MELB17_11450): 3-ketoacyl-CoA thiolase (EC 2.3.1.16) @ Acetyl-CoA acetyltransferase (EC 2.3.1.9)
Operon etfD
  Site: ATTAAAACAAACGTTTGTTT at -191 (score 5.4)
  etfD (MELB17_13687): Electron transfer flavoprotein-ubiquinone oxidoreductase (EC 1.5.5.1)
Operon psrA
  Sites: TTTCAAACGTATGTTTAAAA at -63 (score 6); TTTAAAACGTATGTTTAAAA at -50 (score 5.8)
  psrA (MELB17_17849): Predicted transcriptional regulator for fatty acid degradation PsrA, TetR family

Biological process: Fatty acid degradation
Effector: Oleate
Regulator family: TetR
Regulator locus tag: MELB17_17849
Regulog: PsrA - Oceanospirillales/Alteromonadales
